A biochemical reaction

Equation:
2 L-Glutamate + 2 Oxidized ferredoxin <=> L-Glutamine + 2-Oxoglutarate + 2 Reduced ferredoxin + 2 H+

Compounds:
  L-Glutamate (C00025, C5H9NO4)
  2-Oxoglutarate (C00026, C5H6O5)
  L-Glutamine (C00064, C5H10N2O3)
  H+ (C00080, H)
  Reduced ferredoxin (C00138)
  Oxidized ferredoxin (C00139)

Substrate-product pairs:
  L-Glutamate / 2-Oxoglutarate (RC00006)
  L-Glutamate / L-Glutamine (RC00010)

Pathways:
  Glyoxylate and dicarboxylate metabolism (map00630)
  Nitrogen metabolism (map00910)
  Microbial metabolism in diverse environments (map01120)

The reaction described above: L-glutamate:ferredoxin oxidoreductase (transaminating)
KEGG reaction R00021

Enzymes:
  glutamate synthase (ferredoxin) (EC 1.4.7.1)

Orthologs:
  glutamate synthase (ferredoxin) (GLU, gltS, K00284): Arabidopsis GLU2, GLU1

Comment:
  two-step reaction (see R00256+R10086)

Cross-references:
  RHEA: 12131
